TCF12 (transcription factor 12)
Signalling relations curated in SPIKE. Organism: Homo sapiens.

Upstream: ATM regulates (effect not stated) TCF12 by phosphorylation [Matsuoka 2007, PMID 17525332]
Upstream: CBFA2T3-ZNF652 inhibits (-) TCF12 by transcription regulation [Kumar 2008, PMID 18456661]
Interacts with: RUNX1T1 (IP) [PMID 16713569]; SCLY (Y2H) [PMID 9824680]; PRSS23 (IP) [PMID 16169070]; ID3 [PMID 9242638]